Organism: Homo sapiens
EC: 3.6.4.13
Specific function: May be involved in pre-mRNA splicing.

Associated metabolites
Adenosine triphosphate; Water; ADP; Phosphate

Gene Ontology
Biological process: mRNA splicing, via spliceosome
Cellular component: catalytic step 2 spliceosome
Molecular function: nucleic acid binding; ATP-dependent helicase activity; ATP binding

Protein: Probable ATP-dependent RNA helicase DHX35 (gene DHX35, UniProt Q9H5Z1, HMDBP11700, locus 20q11.22-q12); also called DEAH box protein 35